Relations of Homo sapiens SPACA6-AS1 in Comparative Toxicogenomics Database, through Pathway Commons

SPACA6-AS1 is affected by 2,2',5,5'-tetrachlorobiphenyl [PMID 36804509].